Caption: Sphingolipid metabolism pathway. Schematic demonstrating the key enzymes and substrates in sphingolipid metabolism. Increased levels of sphingosine-1 phosphate, glucosylceramide, and sphingomyelin enhance cell proliferation, while administration of jaspine B, a sphingomyelin synthase (SMS) inhibitor, results in ceramide accumulation and apoptosis. Inhibiting the sphingomyelin arm of ceramide metabolism can also result in ceramide being shunted to other sphingolipids such as sphingosine-1 phosphate and glucosylceramide.
Paper: Quantifying Fluorescently Labeled Ceramide Levels in Human Sarcoma Cell Lines in Response to a Sphingomyelin Synthase Inhibitor. Srinath Pashikanti, et al. Methods Protoc. 2019 Sep;2(3):76. PMC6789850, F1
Pathway figure: Sphingolipid metabolism pathway
